Regulon: PrpR regulon
Species: Pseudomonas syringae pv. tomato str. DC3000
Database: RegPrecise 3
Biological process: Methylcitrate utilization
Effector: 2-methylcitrate
Regulator family: GntR/Others
Regulator locus tag: PSPTO2286
Regulog: PrpR - Pseudomonadaceae
Regulator type: Transcription factor
Regulation mode: repressor
Size: 2 genes in 1 operons
Method: comparative genomics reconstruction; positions are relative to the first gene's start codon

Regulated operons:
- prpR-prpB. Sites: ATTGTCGACAGT at -104 (score 5.3); GGTGTCGACAAT at -31 (score 4.8). Genes: prpR (PSPTO2286): Propionate catabolism transcriptional regulator, GntR family; prpB (PSPTO2287): Methylisocitrate lyase (EC 4.1.3.30).
